References for The Apoptosis Cell Death Regulator (ACDR) Family (TC 8.A.217)
============================================================

Fernandes-Alnemri, T., A. Takahashi, R. Armstrong, J. Krebs, L. Fritz, K.J. Tomaselli, L. Wang, Z. Yu, C.M. Croce, and G. Salveson. (1995). Mch3, a novel human apoptotic cysteine protease highly related to CPP32. Cancer Res 55: 6045-6052.